Pathway and Network Analysis of Cancer Genomes
Pathway and Network Analysis of Cancer Genomes. Pau Creixell, et al. Nat Methods. ;12(7):615-621. PMC4717906, F2

(A) In the simplified pathway representation, heterogeneous nodes and edges correspond to genes, proteins, small molecules, and their regulatory and catalytic relationships. Nodes do not interact directly but participate in reaction events designated by white squares. (B) In the network representation, all nodes correspond to the same type of biological entity (gene products). Edges derived from curated pathways are shown as bold arrows. Additional gene-gene interactions derived from gene co-expression and physical protein interactions are shown as light lines.

Text mining of the figure suggests these Homo sapiens genes: EGFR, EGF, LRIG1, CRIM1, KRT17, SHC1, SOS1, PTK6
